Pathway figure: Diagram illustrating the role of Mtb WhiB3 in redox regulation
Paper: Mycobacterium tuberculosis WhiB3: A Novel Iron–Sulfur Cluster Protein That Regulates Redox Homeostasis and Virulence. Vikram Saini, et al. Antioxid Redox Signal. 2012 Apr 1;16(7):687-697. PMC3277930, F7

Caption: Diagram illustrating the role of Mtb WhiB3 in redox regulation. Mtb WhiB3 is a DNA-binding protein that senses changes in the environmental gases such as NO and gradients of O2. WhiB3 also senses or responds to fluctuating levels of reducing equivalents (NADH) that are generated by the TCA cycle (respiration), and NADPH that accumulates during (β-oxidation of host fatty acids. If not properly balanced, the bacillus will experience reductive stress (). As a result, WhiB3 channels these excess reducing equivalents into virulence lipid anabolic pathways, which requires NADPH as cofactor. Thus, virulence lipid anabolism (e.g., SL-1, PDIM, PAT, DAT, and trehalose dimycolate) functions as an electron sink or reserve storage material, which is available for future use. This is also, in part, a mechanism to maintain intracellular redox balance. WhiB3 also overlaps with the DosR/S/T signaling pathway since both regulates TAG synthesis.
